Organism: Homo sapiens
Source: DisGeNet, disease

Members (12):
- AXIN2, EDA, EDARADD, FGFR1, IRF6, LRP6, MSX1, PAX9, SUMO1, TGFA, WNT10A, WNT10B

Category: Oligodontia